A drug group

Class:
- Antiviral
- DG03198  Anti-HCV agent
- DG02001  HCV NS3/4A protease inhibitor

This drug group is Danoprevir.
KEGG drug group DG01815

Members:
- D09884  Danoprevir (USAN/INN)
- D09885  Danoprevir sodium (USAN)
